Curated chemical-gene interactions, Comparative Toxicogenomics Database
Organism: Bos taurus

The compound results in increased expression of mRNA:
- CYP1A1, CYP1B1 (PMID 19167471)

Compound: 2,3,7,8-tetrabromodibenzo-4-dioxin (MeSH C066841)
